Caption: Model of the type III secretion system (T3SS) regulation and modes of action of T3SS inhibitors in Dickeya dadantii. The expression of T3SS master regulator HrpL is transcriptionally regulated by the HrpX/HrpY-HrpS-RpoN pathway and post-transcriptionally regulated by the GacS/GacA-RsmB-RsmA pathway. Several transcriptional regulators, including FlhDC, SlyA, PecS, PecT, and RpoS, regulate the expression of T3SS genes via targeting multiply key components in the T3SS regulatory pathways. Hfq and its dependent sRNA ArcZ form a feed-forward signaling cascade that positively control the expression of RsmB. PNPase degrades RsmB sRNA and is also required for the stability of rpoN mRNA. c-di-GMP signaling is involved in the FlhDC-mediated RpoN regulation and the Hfq-mediated RsmB regulation. T3SS injects bacterial effectors into the plant cells to suppress plant immune responses. On the other hand, plants secrete a variety of phenolic compounds that are able to regulate the T3SS in bacteria. For D. dadantii, two plant phenolic compounds, o-coumaric acid (OCA) and t-cinnamic acid (TCA), upregulate T3SS gene expression via the GacS/GacA-RsmB-RsmA-HrpL pathway. Trans-4-hydroxycinnamohdroxamic acid (TS103), a plant phenolic compound derivative, represses the expression of T3SS via the HrpX/HrpY-HrpS-RpoN-HrpL pathway. ⊥ represents negative control; → represents positive control.
Paper: Innovation and Application of the Type III Secretion System Inhibitors in Plant Pathogenic Bacteria. Xiaochen Yuan, et al. Microorganisms. 2020 Dec;8(12):1956. PMC7764658, F1
Pathway figure: The type III secretion system (T3SS) regulation and modes of action of T3SS inhibitors in Dickeya dadantii
